Signaling pathways for selected transcripts that regulate dendritic spine density
Development of Transcripts Regulating Dendritic Spines in Layer 3 Pyramidal Cells of the Monkey Prefrontal Cortex: Implications for the Pathogenesis of Schizophrenia. Samuel J. Dienel, et al. Neurobiol Dis. ;105:132-141. PMC5542021, Figure 1

Signaling pathways for selected transcripts that regulate dendritic spine density. Lines with arrowheads indicate activation and those with blunted ends indicate inhibition. Open arrows indicate the direction of altered expression of each transcript in layer 3 pyramidal cells in schizophrenia (; ; ). The protein products of these transcripts contribute to spine stability through regulation of the assembly and stability of actin filaments (). Rho GTPases are dendritically translated, are active in the spine, and have well elucidated roles in the morphogenesis and maintenance of dendritic spines, including molecular signaling cascades such as the cell division cycle 42 (CDC42) pathway (). In this pathway, CDC42 is negatively regulated by a Rho GDP dissociation inhibitor alpha (ARHGDIA) () and acts through the CDC42-p21-activated serine/threonine kinase (PAK)-LIM domain kinase (LIMK) pathway to promote spine stability by phosphorylating and deactivating the neuronal cofilin, cofilin-1, an actin severing protein (). In a separate pathway, negative regulation by CDC42 on CDC42 effector proteins 3 and 4 (CDC42EP3 and CDC42EP4) promotes spine outgrowth by opening the barrier at the base of dendritic spine necks formed by septin molecules such as Septin-7 (SEPT7) and allowing influx of molecules important in spine growth into the spine head (). RhoA is another GTPase which has a negative influence on dendritic spine maintenance, contributing to spine loss (). In addition to the role that GTPases play in dendritic spine maintenance, other molecules contribute to the stability of spines. For example, neuronal cadherin (N-cadherin) has been shown to contribute significantly to nascent synapse stabilization and subsequent spine formation ().

Text mining of the figure suggests these Homo sapiens genes: ARHGDIA, CDC42, CDC42EP3, CDC42EP4, PAK1, CDH2, RHOA
